Schematic of a proposed metabolic pathway for the interconversions of the major amino acids in the maize cob
Amino Acid Metabolism in Maize Earshoots. Implications for Assimilate Preconditioning and Nitrogen Signaling. Juliann R. Seebauer, et al. Plant Physiol. 2004 Dec;136(4):4326-4334. PMC535862, F6

Schematic of a proposed metabolic pathway for the interconversions of the major amino acids in the maize cob. Relative assimilate concentrations are represented by size of the surrounding box and depict levels at 2 DAS for cobs and 18 DAS for spikelets of plants grown at high N and unpollinated. Average activities of measured and proposed (AS) N assimilation enzymes in the cob are represented by the relative size of the stars.
